iolR regulon
Bacillus subtilis 168, CoryneRegNet 7

Regulator gene: BSU_39770, transcriptional regulator of the iol operon (DeoR family)

Targets (1):
Operon starting at BSU_39770
  - iolR (BSU_39770), transcriptional regulator of the iol operon (DeoR family): site ACTATTGATTAACTTTTGGTTT and AGAAGGCCGTCCAATCTTGCAAAAGATATACACCGATGTTATCATTTTTAAG, experimental (DBTBS), PMID 9226270
